Dikicioglu2018 - Genome-scale metabolic model of Saccharomyces cerevisiae including comprehensive iron metabolism network (BioModels MODEL1709260000): Glycerophospholipid metabolism
Organism: Saccharomyces cerevisiae S288C
8 reactions and 8 genes.
The model assigns no subsystems; reactions are grouped by the KEGG pathway of their KEGG reaction, so a group may be only a fragment of its pathway.

1. ethanolamine kinase
   ATP + ethanolamine → ADP + H+ + O-phosphoethanolamine  (cytoplasm)
   Genes: EKI1 [YDR147W] or CKI1 [YLR133W]
   Evidence: PMID 9506987
   KEGG R01468

2. phosphoethanolamine cytidyltransferase
   CTP + H+ + O-phosphoethanolamine → CDP-ethanolamine + diphosphate  (cytoplasm)
   Genes: ECT1 [YGR007W]
   KEGG R02038

3. glycerol-3-phosphate dehydrogenase (NAD)
   dihydroxyacetone phosphate + H+ + NADH → glycerol 3-phosphate + NAD  (cytoplasm)
   Genes: GPD1 [YDL022W] or GPD2 [YOL059W]
   Evidence: PMID 8196651
   KEGG R00842

4. glycerophosphodiester phosphodiesterase (glycerophosphocholine)
   H2O + sn-glycero-3-phosphocholine → choline + glycerol 3-phosphate + H+  (cytoplasm)
   Genes: GDE1 [YPL110C]
   Evidence: PMID 16141200
   KEGG R01030

5. choline kinase
   ATP + choline → ADP + choline phosphate + H+  (cytoplasm)
   Genes: CKI1 [YLR133W]
   Evidence: PMID 10329685
   KEGG R01021

6. choline phosphate cytididyltransferase
   choline phosphate + CTP + H+ → CDP-choline + diphosphate  (cytoplasm)
   Genes: PCT1 [YGR202C]
   KEGG R01890

7. glycerol-3-phosphate dehydrogenase (fad)
   FAD + glycerol 3-phosphate → dihydroxyacetone phosphate + FADH2  (mitochondrion)
   Genes: GUT2 [YIL155C]
   KEGG R00848

8. glycerol-3-phosphate dehydrogenase (NAD)
   dihydroxyacetone phosphate + H+ + NADH → glycerol 3-phosphate + NAD  (mitochondrion)
   Genes: GPD2 [YOL059W]
   KEGG R00842